Organism: Homo sapiens
Source: HGNC, mainclass

Members (12):
AZU1, CFD, CMA1, CTSG, ELANE, GZMA, GZMB, GZMH, GZMK, GZMM, PRSS57, PRTN3

Category: Granule associated serine proteases of immune defence